Organism: Aliivibrio fischeri (strain MJ11) (Vibrio fischeri)

Sub-pathway: L-ornithine from N(2)-acetyl-L-ornithine (linear)
Step 1 of 1: Acetylornithine deacetylase, gene argE (VFMJ11_2419), UniProt B5FBP7, EC 3.5.1.16
  N(2)-acetyl-L-ornithine + H2O = L-ornithine + acetate [RHEA:15941]
  Cofactors: Zn(2+), Co(2+), glutathione
  Location: Cytoplasm
  Function: Catalyzes the hydrolysis of the amide bond of N(2)-acetylated L-amino acids. Cleaves the acetyl group from N-acetyl-L-ornithine to form L-ornithine, an intermediate in L-arginine biosynthesis pathway, and a branchpoint in the synthesis of polyamines.
  Evidence for the pathway: by sequence model

Sub-pathway: L-arginine from L-ornithine and carbamoyl phosphate
Step 2 of 3: Argininosuccinate synthase, gene argG (VFMJ11_2416), UniProt B5FBP4, EC 6.3.4.5
  L-citrulline + L-aspartate + ATP = 2-(N(omega)-L-arginino)succinate + AMP + diphosphate + H(+) [RHEA:10932]
  Location: Cytoplasm
  Evidence for the pathway: by sequence model

Sub-pathway: N(2)-acetyl-L-ornithine from L-glutamate
Step 1 of 4: Amino-acid acetyltransferase, gene argA (VFMJ11_0599), UniProt B5FAS8, EC 2.3.1.1
  L-glutamate + acetyl-CoA = N-acetyl-L-glutamate + CoA + H(+) [RHEA:24292]
  Location: Cytoplasm
  Evidence for the pathway: by sequence model
Step 2 of 4: Acetylglutamate kinase, gene argB (VFMJ11_2417), UniProt B5FBP5, EC 2.7.2.8
  N-acetyl-L-glutamate + ATP = N-acetyl-L-glutamyl 5-phosphate + ADP [RHEA:14629]
  Location: Cytoplasm
  Evidence for the pathway: by sequence model

Pathway: L-arginine biosynthesis (amino-acid biosynthesis) in Aliivibrio fischeri (strain MJ11) (Vibrio fischeri).
